OLR1: pathway-derived functional interactions
Reactome functional interaction network. Organism: Homo sapiens.

- OLR1 is acted on by [expression control] PRDM1, STAT3.
- OLR1 is functionally linked, without direction, to [same complex, shared input] APOB.